KDM2A: innate immunity interactions
Curated in InnateDB. Organism: Homo sapiens.

- EED interacts with KDM2A (physical association). anti bait coimmunoprecipitation, epithelial cell, prostate gland, PMID 24457600; affinity chromatography technology, PMID 24457600
- KDM2A interacts with ELAVL1 (physical association; KDM2A rna). anti bait coimmunoprecipitation, epithelial cell, cervical cancer cell line, PMID 19322201